A lipid-related gene of Arabidopsis thaliana (LIPID MAPS Proteome Database).

Summary: Member of the class III HD-ZIP protein family. Contains homeodomain and leucine zipper domain. Critical for vascular development and negatively regulates vascular cell differentiation.
Similarity: Contains START domain.
Subcellular Location: Nucleus .
GO function: DNA binding (IEA); lipid binding (IEA); sequence-specific DNA binding transcription factor activity (ISS)
GO process: determination of bilateral symmetry (IMP); determination of dorsal identity (IMP); integument development (IGI); leaf morphogenesis (IMP); meristem initiation (IMP); meristem maintenance (TAS); organ morphogenesis (IMP); phloem or xylem histogenesis (IMP); regulation of meristem growth (IMP); regulation of transcription, DNA-templated (ISS)
GO component: nucleus (IDA)
Domains: Homeobox domain; Homeodomain-like; MEKHLA; START-like domain; START_lipid-bd_dom

Together, these records describe ATHB-15, homeobox-leucine zipper protein ATHB-15 (Arabidopsis thaliana).